Antiviral mechanism of miR-124, miR-24, and miR-744
Overview of host-directed antiviral targets for future research and drug development. Xiaoxia Gu, et al. Acta Pharm Sin B. 2025 Apr;15(4). PMC12138082, F2

The antiviral mechanism of miR-124, miR-24, and miR-744. The p38 MAPK pathway receives upstream signal transduction, including signals from GPCR, DNA damage, oxidative stress, UV radiation, inflammatory cytokines, FasL, and TGF-β, and regulates downstream effectors, activating transcription and leading to cytokine production, apoptosis, and other cellular responses. miR-124, miR-24, and miR-744 have been identified as targeting the p38 MAPK signaling pathway, specifically focusing on the MK2 kinase. (Created in BioRender. Gu, X. (2025) https://BioRender.com/z08y439)

Automatic matches of the figure's words to Homo sapiens gene names (unchecked): RARA, HMGN1, STAT1, MAX, MYC, ELK1, ETS1
